YGR130C (SGD:S000003362)
Organism: Saccharomyces cerevisiae S288C
Type: Gene Ontology causal activity model

Annotated activities:
- YGR130C has no recorded molecular function [no data found: GO_REF:0000015]
Other statements:
- YGR130C (located in cytoplasm) [high throughput direct assay: PMID 11914276]
- YGR130C (located in eisosome) [direct assay: PMID 19269952]